A drug

Properties
  Formula: C6406H9896N1708O2012S44
  Exact mass: 144351.2263
  Mol weight: 144440.30
  Type: Peptide Monoclonal antibody
  Sequence: (Heavy chain) EVQLLESGGG LVQPGGSLRL SCAASGFTFS AYEMKWVRQA PGKGLEWVSV IGPSGGFTFY ADSVKGRFTI SRDNSKNTLY LQMNSLRAED TAVYYCATEG DNDAFDIWGQ GTTVTVSSAS TKGPSVFPLA PSSKSTSGGT AALGCLVKDY FPEPVTVSWN SGALTSGVHT FPAVLQSSGL YSLSSVVTVP SSSLGTQTYI CNVNHKPSNT KVDKKVEPKS CDKTHTCPPC PAPELLGGPS VFLFPPKPKD TLMISRTPEV TCVVVDVSHE DPEVKFNWYV DGVEVHNAKT KPREEQYNSA YRVVSVLTVL HQDWLNGKEY KCKVSNKALP APIEKTISKA KGQPREPQVY TLPPSRDELT KNQVSLTCLV KGFYPSDIAV EWESNGQPEN NYKTTPPVLD SDGSFFLYSK LTVDKSRWQQ GNVFSCSVMH EALHNHYTQK SLSLSPG (Light chain) DIQMTQSPAT LSLSPGERAT LSCRASQSVS SYLAWYQQKP GQAPRLLIYD ASNRATGIPA RFSGSGSGTD FTLTISSLEP EDFAVYYCQQ RSNWPMYTFG QGTKLEIKRT VAAPSVFIFP PSDEQLKSGT ASVVCLLNNF YPREAKVQWK VDNALQSGNS QESVTEQDSK DSTYSLSSTL TLSKADYEKH KVYACEVTHQ GLSSPVTKSF NRGEC (Disulfide bridge: H22-H96, H145-H201, H221-L215, H227-H'227, H230-H'230, H262-H322, H368-H426, H'22-H'96, H'145-H'201, H'221-L'215, H'262-H'322, H'368-H'426, L23-L88, L135-L195, L'23-L'88, L'135-L'195)

Efficacy
  Demyelinating disease agent

Targets
  LINGO1

Name of this drug: Opicinumab (USAN/INN)
KEGG drug D11767

Classification
  Target-based classification of drugs > Not elsewhere classified > Cellular process > Membrane trafficking > LINGO1

Comment
  Treatment of multiple sclerosis

Cross-references
  CAS: 1422268-07-2
  PubChem: 405226633
